# Pinobanksin <=> Pinobanksin 3-O-acetate
KEGG reaction R08028

Equation:
Pinobanksin <=> Pinobanksin 3-O-acetate

Compounds:
  Pinobanksin (C09826, C15H12O5)
  Pinobanksin 3-O-acetate (C16418, C17H14O6)

Substrate-product pairs:
  Pinobanksin / Pinobanksin 3-O-acetate (RC00055)

Pathways:
  Flavonoid biosynthesis (map00941)
